Investigating the Molecular Mechanism of Xijiao Dihuang Decoction for the Treatment of SLE Based on Network Pharmacology and Molecular Docking Analysis
Investigating the Molecular Mechanism of Xijiao Dihuang Decoction for the Treatment of SLE Based on Network Pharmacology and Molecular Docking Analysis. Fangzhi Wei, et al. Biomed Res Int. 2022;2022:5882346. PMC8794658, F8

Lipid and atherosclerosis signaling pathway. Red represents the intersection targets of XJDHT against SLE in the signaling pathway.

Candidate Homo sapiens genes, from OCR of the figure and alias matching: 100187907, APP, TIRAP, MADD, TRO, CD40, IGH
Candidate Mus musculus genes, from OCR of the figure and alias matching: Apo, ap, di, App, Tirap, am, Madd, Tro, cac, Igh, pl
